EC 1.14.14.34: methanesulfonate monooxygenase (FMNH2)

Class: Oxidoreductases (EC 1.-.-.-) > Acting on paired donors, with incorporation or reduction of molecular oxygen. The oxygen incorporated need not be derived from O2 (EC 1.14.-.-) > With reduced flavin or flavoprotein as one donor, and incorporation of one atom of oxygen (EC 1.14.14.-)
Reaction catalysed:
- methanesulfonate + FMNH2 + O2 = FMN + sulfite + formaldehyde + H2O + 2 H(+)
Rhea reactions: methanesulfonate + FMNH2 + O2 = FMN + sulfite + formaldehyde + H2O + 2 H(+) (RHEA:29307)
Comments:
- The enzyme, characterized from Pseudomonas strains, allows the organisms to utilize methanesulfonate as their sulfur source.
- It acts in combination with a dedicated NADH-dependent FMN reductase (EC 1.5.1.42), which provides it with reduced FMN. cf. EC 1.14.13.111.
